Captopril Action Pathway
Source: PathBank, through Pathway Commons. Organism: Homo sapiens.
Genes (2): ACE, REN
Small molecules (2): Angiotensin I; Ile(5)-angiotensin II
These relations were computed from reaction records, so a cited paper may support only one of the underlying steps.

Relations between its molecules:
- REN catalyses a step that precedes the step catalysed by ACE.
- Angiotensin I is consumed under control of ACE.
- Angiotensin I is used to produce Ile(5)-angiotensin II.
- ACE controls production of Ile(5)-angiotensin II.
- REN controls production of Angiotensin I.